Reaction: S-adenosyl-L-homocysteine + O-methylchavicol + H(+) = (S)-S-adenosyl-L-methionine + chavicol
Mass and charge balanced.

The same reaction in each source database:
- SABIO-RK: S-Adenosyl-L-methionine + Chavicol = S-Adenosyl-L-homocysteine + Estragole

Names: (iso)eugenol O-methyltransferase
EC numbers: 2.1.1.146 ((iso)eugenol O-methyltransferase)
Source identifiers: SABIO-RK 14975
MetaNetX MNXR196328
